Automatic matches of the figure's words to Homo sapiens gene names (unchecked): EGFR, WAS, MSRA, NOX3

Caption: Hypothetical cell model of basal and elevated ROS conditions on the fate of EGFRT790M. (A) At basal condition, active EGFR mutant oxidizes NOX2, elevates ROS, and further oxidizes EGFRCysteine797, resulting in mild oxidation of methionine on M790. However, basal activity of MsrA can reduce the oxidized form, methionine, back to the reduced form and protect it from degradation, resulting in cell survival. (B) Under treatment condition, sanguinarine triggers REDOX imbalance by activating NOX3, causing NADPH oxidation and depletion, resulting in MsrA inactivation and loss of protein reduction protection of the oxidized form, methionine, on M790 of EGFR. Accumulation of excessive amount of localized ROS induced EGFRT790M overoxidation, degradation, shutdown of the EGFR downstream survival pathway, and induction of apoptosis. M790, methionine 790. To see this illustration in color, the reader is referred to the web version of this article at www.liebertpub.com/ars
Paper: Targeting Tyrosine Kinase Inhibitor-Resistant Non-Small Cell Lung Cancer by Inducing Epidermal Growth Factor Receptor Degradation via Methionine 790 Oxidation. Elaine Lai-Han Leung, et al. Antioxid Redox Signal. 2016 Feb 10;24(5):263-279. PMC4753639, F8
Pathway figure: Targeting Tyrosine Kinase Inhibitor-Resistant Non-Small Cell Lung Cancer by Inducing Epidermal Growth Factor Receptor Degradation via Methionine 790 Oxidation
